Kinetic measurements of one enzymatic reaction
Arabidopsis thaliana: guanylate kinase (EC 2.7.4.8), GK-1 (P93757). Source: Cloning of the guanylate kinase homologues AGK-1 and AGK-2 from Arabidopsis thaliana and characterization of AGK-1 (PMID 10632732).
  forward direction; recombinant; pH 7.6, 25 °C; concentration(dGMP) 0.002 M, kcat 1.4 s^-1, concentration(ATP) 0.002 M, specific enz. activity 2.25e-05 mol s^-1 g^-1
Homo sapiens: guanylate kinase (EC 2.7.4.8), GUK1 (Q16774). Source: Identification and isolation on a large scale of guanylate kinase from human erythrocytes. Effects of monophosphate nucleotides of purine analogs (PMID 5163075).
  forward direction; tissue erythrocyte; pH 7.5; concentration(ATP) 0.008 M, Km(dGMP) 7.4e-05 M

Reaction: ATP + dGMP <-> ADP + dGDP (SABIO-RK)
Pathways: Metabolic pathways; Purine metabolism
KEGG Reaction: R02090
MetaNetX Reaction: MNXR153326
Rhea Reaction: 12698
MetaCyc Reaction: GMKALT-RXN